Pathway figure: The synthesis of glycoconjugates from glucose through the hexosamine biosynthetic pathway (HBP)
Paper: Biosynthetic Machinery Involved in Aberrant Glycosylation: Promising Targets for Developing of Drugs Against Cancer. Andréia Vasconcelos-dos-Santos, et al. Front Oncol. 2015;5:138. PMC4479729, Figure 1
Automatic matches of the figure's words to Homo sapiens gene names (unchecked): OGT, TH, OGA, GAL

Caption: The synthesis of glycoconjugates from glucose through the hexosamine biosynthetic pathway (HBP). After glucose entry into the cell via the glucose transport, it is phosphorylated into glucose-6-phosphate (Glc-6P) by hexokinase (HK), mainly proceeding into glycolysis through conversion into fructose-6­-phosphate (Fru-6P) by Glc-6P isomerase. Alternatively, Glc-6P may be utilized by the pentose phosphate pathway (PPP). Glc-6P can also be diverted to glucosamine-6-phosphate by the rate-limiting enzyme glutamine:fructose-6-phosphate amidotransferase (GFAT) (c). The end product of this pathway, uridinediphosphoglucose-N-acetylglucosamine (UDP-GlcNAc) (d) serves to build extracellular glycoconjugates (a), as well as, it is used for the biosynthesis of intracellular O-linked glycoproteins (b) by the enzyme O-GlcNAc transferase. Alternatively, UDP-GlcNAc can undergo epimerization to generate UDP-GalNAc (e) and CMP-Neu5Ac (f) which can be used for the extracellular biosynthesis of glycoproteins and glycolipids (a) UDP-GlcNAc and its derivatives are extremely responsive to variations in cell nutrients as its synthesis depends on products of the metabolism of glucose (green), amino acids (blue), fatty acids (red), and nucleotides (orange). Thus, glycosylation can serve as a reporter for the functional status of multiple pathways and considered a metabolic sensor.
